KCNS1 (Homo sapiens): relations recorded in HumanCyc
These relations were computed from reaction records, so a cited paper may support only one of the underlying steps.

KCNS1 catalyses a step that follows the step catalysed by SLC24A1.
KCNS1 catalyses a step that precedes the step catalysed by SLC24A1.
KCNS1 controls transport of the chemical potassium(1+) [PMID 9023774, 9230439, 9452476, 9831708, 10025409, 10219239 and 51 more].